A drug

## Properties
* Formula: C259H385N65O79S6 [C2H4O]n

## Efficacy
* Antidiabetic, Insulin receptor agonist

## Targets
* INSR (CD220)

## Pathways of the targets
* Insulin signaling pathway (hsa04910)

## Class
* Antidiabetic agent
* DG01636  Insulin preparation
* DG01797  Insulin analog, long-acting

This drug is Insulin peglispro (USAN/INN).
KEGG drug D10473

## Classification
* Drug groups > Antidiabetic agent > DG01636  Insulin preparation > DG01797  Insulin analog, long-acting
* Target-based classification of drugs > Protein kinases > Receptor tyrosine kinases (RTK) > INSR family > INSR (CD220)

## Comment
* See Insulin lispro
* Treatment of type 1 and type 2 diabetes

## Cross-references
* CAS: 1200440-65-8
* PubChem: 172232566
